Organism: Homo sapiens

Regulation collected from pathway and interaction resources:
1. HIF1A (Hypoxia-inducible factor 1-alpha) induces transcription of [this gene product] [DoRothEA-A, ExTRI, GEREDB, HTRIdb, NTNU.Curated, PAZAR, RegNetwork, TRED, TRRUST, DoRothEA confidence A; PMID 15474002, 16025159, 16311927, 19828020, 21447827]
2. Binding partners, no direction known: PFKFB1 [HINT, HuRI, IntAct; PMID 33961781, 32296183]

Intercellular roles and location: intracellular

Target: PFKFB4
Identifier: Q16877
Protein name: 6-phosphofructo-2-kinase/fructose-2,6-bisphosphatase 4